Cefsulodin sodium
KEGG compound C13505

Properties:
* Formula: C22H19N4O8S2. Na
* Exact mass: 554.0542
* Mol weight: 554.53

Comment:
* Same as: D02005

Cross-references:
* CAS: 52152-93-9 62587-73-9
* PubChem: 586227
* ChEBI: 31380
* NIKKAJI: J355.524K J9.786A
